Caption: Ethylene signaling pathway on plant adaptation to post-waterlogging stress.
Paper: Hormone dependent survival mechanisms of plants during post-waterlogging stress. Kazi Khayrul Bashar. Plant Signal Behav. 2018;13(10):e1529522. PMC6204803, F2
Pathway figure: Ethylene signaling pathway on plant adaptation to post-waterlogging stress
